glycolysis VI (from fructose)

Organisms with evidence: Homo sapiens, Spinacia oleracea, Lactococcus lactis, Methanocaldococcus jannaschii, Lactobacillus delbrueckii subsp. bulgaricus, Methanothermobacter thermautotrophicus str. Delta H, Thermotoga maritima, Synechocystis sp. PCC 6803, Pyrococcus woesei, Mycoplasmoides pneumoniae M129, Arabidopsis thaliana, Escherichia coli str. K-12 substr. MG1655, Pinus sylvestris, Streptococcus mutans, Solanum tuberosum, Ogataea angusta, Heyndrickxia coagulans, [Candida] boidinii, Saccharomyces cerevisiae, Zea mays, Synechococcus elongatus PCC 7942 = FACHB-805, Pyrococcus furiosus, Hevea brasiliensis, Lactiplantibacillus plantarum, Methylorubrum extorquens AM1, Thermoproteus tenax, Streptococcus sanguinis
Source: MetaCyc
The source copy stores no step order; order and directions below are inferred from shared metabolites.

Identifier: PWY-8404
Pathway class: Glycolysis
Expected taxonomic range: Mammalia
Key reactions: fructose-1-phosphate aldolase

Steps:
1. β-D-fructofuranose + ATP => H+ + β-D-fructofuranose 1-phosphate + ADP (EC 2.7.1.3; KETOHEXOKINASE-RXN)
   enzyme: ketohexokinase [Homo sapiens], encoded by KHK (P50053)
2. β-D-fructofuranose 1-phosphate <=> glycerone phosphate + D-glyceraldehyde (EC 4.1.2.13; RXN-8631)
   enzyme: fructose-1-phosphate aldolase, gene not recorded (protein cytosolic fructose-bisphosphate aldolase)
   enzyme: fructose-bisphosphate aldolase [Homo sapiens], encoded by ALDOC (P09972)
   enzyme: fructose-1-phosphate aldolase [Spinacia oleracea], encoded by FBA2 (P16096); located in chloroplast
   enzyme: fructose bisphosphate aldolase [Homo sapiens], encoded by ALDOA (P04075)
   enzyme: fructose-1-phosphate aldolase [Spinacia oleracea], encoded by FBA1 (P29356); located in cytosol
   enzyme: fructose-1-phosphate aldolase [Homo sapiens], encoded by ALDOB (P05062); located in cytoplasm
3. glycerone phosphate <=> D-glyceraldehyde 3-phosphate (EC 5.3.1.1; TRIOSEPISOMERIZATION-RXN)
   enzyme: triosephosphate isomerase [Lactococcus lactis], encoded by tpiA (LL1134)
   enzyme: D-glyceraldehyde-3-phosphate aldose-ketose-isomerase [Methanocaldococcus jannaschii], encoded by tpiA (MJ1528)
   enzyme: triosephosphate isomerase [Lactobacillus delbrueckii], encoded by tpiA (O32757)
   enzyme: triose phosphate isomerase, gene not recorded (protein cytosolic triose phosphate isomerase); inhibited by β-D-fructose 1,6-bisphosphate, 2-phosphoglycolate, succinate, ATP, citrate, 2-phospho-D-glycerate (competitive), 2,3-diphospho-D-glycerate (competitive), β-D-glucose 6-phosphate, β-D-fructofuranose 6-phosphate, 3-phospho-D-glycerate (competitive), α-D-glucopyranose 1-phosphate, phosphoenolpyruvate (competitive), chloroacetol-phosphate (irreversible)
   enzyme: triosephosphate isomerase [Methanothermobacter thermautotrophicus], encoded by tpiA (MTH_1041)
   enzyme: triosephosphate isomerase [Thermotoga maritima], encoded by pgk (TM_0689); located in cytosol
   enzyme: triosephosphate isomerase [Synechocystis sp. PCC 6803], encoded by tpiA (Q95554)
   enzyme: triosephosphate isomerase [Homo sapiens], encoded by TPI1 (P60174)
   enzyme: triose phosphate isomerase [Pyrococcus woesei], encoded by tpiA (P62003)
   enzyme: triosephosphate isomerase [Mycoplasma pneumoniae], encoded by tpiA (MPN_629)
   enzyme: triosephosphate isomerase, gene not recorded (protein cytosolic triosephosphate isomerase); inhibited by iodoacetate, arsenate (competitive), 2-phosphoglycolate (competitive), copper sulfate, p-hydroxymercuribenzoate
   enzyme: triose-phosphate isomerase [Arabidopsis thaliana], encoded by CTIMC (At3g55440); inhibited by glutathione disulfide
   enzyme: triosephosphate isomerase, gene not recorded (protein plastidic triosephosphate isomerase); inhibited by p-hydroxymercuribenzoate, copper sulfate, iodoacetate, arsenate (competitive), 2-phospho-D-glycerate (competitive)
   enzyme: triose-phosphate isomerase [Escherichia coli], encoded by tpiA (b3919); inhibited by 2-phosphoglycolate (competitive); located in cytosol
4. D-glyceraldehyde + ATP => H+ + D-glyceraldehyde 3-phosphate + ADP (EC 2.7.1.28; TRIOKINASE-RXN)
   enzyme: glyceraldehyde kinase, gene not recorded
   follows step 2
5. D-glyceraldehyde 3-phosphate + phosphate + NAD+ <=> H+ + 3-phospho-D-glyceroyl phosphate + NADH (EC 1.2.1.12; GAPOXNPHOSPHN-RXN)
   enzyme: glyceraldehyde-3-phosphate dehydrogenase [Thermotoga maritima], encoded by gap (TM_0688); inhibited by L-glyceraldehyde 3-phosphate (allosteric), arsenate (allosteric), D-glyceraldehyde 3-phosphate (allosteric); located in cytosol
   enzyme: NAD-dependent glyceraldehyde-3-phosphate dehydrogenase [Pinus sylvestris], encoded by GapCp1 (O65876); located in chloroplast
   enzyme: glyceraldehyde-3-phosphate dehydrogenase [Mycoplasma pneumoniae], encoded by gapA (MPN_430); located in cytosol
   enzyme: glyceraldehyde 3-phosphate dehydrogenase [Arabidopsis thaliana], encoded by GapA-1 (At3g26650)
   enzyme: NAD+-dependent glyceraldehyde-3-phosphate dehydrogenase [Streptococcus mutans], encoded by gapC (Q8DVV3); inhibited by NADH (competitive), β-D-fructose 1,6-bisphosphate (competitive), cyclic-AMP (competitive), AMP (competitive), ADP (competitive), ATP (competitive), phosphoenolpyruvate (noncompetitive)
   enzyme: glyceraldehyde 3-phosphate dehydrogenase [Solanum tuberosum], encoded by GAPC (Q8LK04)
   enzyme: glyceraldehyde-3-phosphate dehydrogenase, gene not recorded (protein GAP)
   enzyme: glyceraldehyde-3-phosphate dehydrogenase [Lactobacillus delbrueckii], encoded by gap (O32755)
   enzyme: glyceraldehyde-3-phosphate dehydrogenase [Escherichia coli], encoded by gapA (b1779); activated by arsenate; inhibited by iodoacetate; located in cytosol
   enzyme: glyceraldehyde 3-phosphate dehydrogenase, gene not recorded (protein glyceraldehyde 3-phosphate dehydrogenase subunit); inhibited by Cu2+, Hg2+, p-chloromercuribenzoate, iodoacetamide
   enzyme: glyceraldehyde-3-phosphate dehydrogenase [Ogataea angusta], encoded by GPD (HPODL_04957)
   enzyme: glyceraldehyde-3-phosphate dehydrogenase [Homo sapiens], encoded by GAPDHS (HSD-35)
   enzyme: NAD-dependent glyceraldehyde-3-phosphate dehydrogenase, gene not recorded; inhibited by NADH (competitive), 2,3-diphospho-D-glycerate (competitive)
   enzyme: glyceraldehyde-3-phosphate dehydrogenase [Homo sapiens], encoded by GAPDH (CDABP0047); located in cytoplasm
   enzyme: glyceraldehyde-3-phosphate dehydrogenase [Bacillus coagulans], encoded by gap
   follows step 3
6. 3-phospho-D-glyceroyl phosphate + ADP <=> 3-phospho-D-glycerate + ATP (EC 2.7.2.3; PHOSGLYPHOS-RXN)
   enzyme: phosphoglycerate kinase [Homo sapiens], encoded by PGK2 (P07205); located in cytosol
   enzyme: phosphoglycerate kinase [Escherichia coli], encoded by pgk (b2926); cofactors: Mg2+; located in cytosol
   enzyme: phosphoglycerate kinase [Candida boidinii], encoded by PGK (Q5KTR2)
   enzyme: phosphoglycerate kinase [Thermotoga maritima], encoded by pgk (TM_0689); located in cytosol
   enzyme: 3-phosphoglycerate kinase, gene not recorded (protein cytosolic 3-phosphoglycerate kinase); inhibited by ATP
   enzyme: phosphoglycerate kinase [Mycoplasma pneumoniae], encoded by pgk (MPN_429); located in cytosol
   enzyme: phosphoglycerate kinase [Homo sapiens], encoded by PGK1 (MIG10)
   enzyme: 3-phosphoglycerate kinase [Spinacia oleracea], encoded by PGK1 (P29409); inhibited by ATP; located in chloroplast
   enzyme: phosphoglycerate kinase [Lactobacillus delbrueckii], encoded by pgk (O32756)
   enzyme: phosphoglycerate kinase [Synechocystis sp. PCC 6803], encoded by pgk; located in cytosol
7. 3-phospho-D-glycerate <=> 2-phospho-D-glycerate (EC 5.4.2.11; RXN-15513)
   enzyme: 2,3-bisphosphoglycerate-dependent phosphoglycerate mutase [Saccharomyces cerevisiae], encoded by GPM1 (YKL152C); cofactors: 2,3-diphospho-D-glycerate
   enzyme: 2,3-bisphosphoglycerate-dependent phosphoglycerate mutase [Homo sapiens], encoded by BPGM (P07738), PGAM2 (P15259); cofactors: 2,3-diphospho-D-glycerate
   enzyme: 2,3-bisphosphoglycerate-dependent phosphoglycerate mutase [Homo sapiens], encoded by PGAM1 (CDABP0006); cofactors: 2,3-diphospho-D-glycerate; located in cytosol
   enzyme: phosphoglycerate mutase [Escherichia coli], encoded by gpmA (b0755); cofactors: 2,3-diphospho-D-glycerate; inhibited by vanadate, phosphate, K+; located in cytosol
   enzyme: 2,3-bisphosphoglycerate-dependent phosphoglycerate mutase [Thermotoga maritima], encoded by apgM (TM_1774); cofactors: 2,3-diphospho-D-glycerate
8. 3-phospho-D-glycerate <=> 2-phospho-D-glycerate (EC 5.4.2.12; 3PGAREARR-RXN)
   enzyme: 2,3-bisphosphoglycerate-independent phosphoglycerate mutase [Escherichia coli], encoded by gpmM (b3612); cofactors: Mn2+; located in cytosol
   enzyme: 2,3-bisphosphoglycerate-independent phosphoglycerate mutase [Mycoplasma pneumoniae], encoded by pgmI (MPN_628)
   enzyme: phosphoglycerate mutase [Methanothermobacter thermautotrophicus], encoded by apgM1 (MTH_1591), apgM2 (MTH_418)
   enzyme: 2,3-bisphosphoglycerate-independent phosphoglycerate mutase [Methanocaldococcus jannaschii], encoded by apgM1 (MJ1612); activated by Mg2+ (allosteric)
   enzyme: 2,3-bisphosphoglycerate-dependent phosphoglycerate mutase [Zea mays], encoded by PGAM-i (P30792); located in cytosol
   enzyme: phosphoglycerate mutase [Synechococcus elongatus], encoded by pgam1 (Q31R02)
   enzyme: 2,3-bisphosphoglycerate-independent phosphoglycerate mutase [Pyrococcus furiosus], encoded by pgm
   follows step 6
9. 2-phospho-D-glycerate <=> phosphoenolpyruvate + H2O (EC 4.2.1.11; 2PGADEHYDRAT-RXN)
   enzyme: phosphoglycerate enolase [Homo sapiens], encoded by ENO2 (P09104), ENO3 (P13929), ENO1 (P06733); located in cytosol
   enzyme: enolase [Pyrococcus furiosus], encoded by eno (PF0215); cofactors: Mn2+, Mg2+; inhibited by citrate (competitive), D-threo-isocitrate
   enzyme: enolase [Saccharomyces cerevisiae], encoded by ENO2 (YHR174W)
   enzyme: enolase, gene not recorded (protein cytosolic enolase); activated by Mg2+; inhibited by diphosphate (competitive), Ni2+ (competitive), 2-phosphoglycolate (competitive), fluoride, Ca2+ (noncompetitive)
   enzyme: enolase, gene not recorded (protein Eno); cofactors: Mg2+; inhibited by phosphate (competitive), fluoride (competitive)
   enzyme: enolase [Hevea brasiliensis], encoded by ENO1 (Q9LEJ0)
   enzyme: enolase [Synechococcus elongatus], encoded by eno (Synpcc7942_0639)
   enzyme: enolase, gene not recorded
   enzyme: phosphopyruvate hydratase [Methanothermobacter thermautotrophicus], encoded by eno (MTH_43)
   enzyme: enolase [Escherichia coli], encoded by eno (b2779); cofactors: Mg2+; inhibited by fluoride; located in cytosol, extracellular space, cytoskeleton
   enzyme: enolase [Streptococcus mutans], encoded by eno (SMU_1247); activated by Mg2+ (allosteric); inhibited by fluoride (competitive), fluoride (noncompetitive), acidulated phosphate fluoride (competitive)
   enzyme: enolase [Mycoplasma pneumoniae], encoded by eno (MPN_606)
   enzyme: enolase [Lactobacillus plantarum], encoded by eno (Q5NJY7)
   enzyme: enolase [Arabidopsis thaliana], encoded by LOC2 (At2g36530); located in cytoplasm
   enzyme: enolase, gene not recorded (protein plastidic enolase); activated by Mg2+; inhibited by Ca2+ (competitive), 2-phosphoglycolate (competitive), diphosphate (competitive), fluoride, Ni2+ (competitive)
   enzyme: enolase [Thermotoga maritima], encoded by eno; located in cytosol
   enzyme: enolase [Methylobacterium extorquens], encoded by eno
   follows step 7
10. H+ + phosphoenolpyruvate + ADP => pyruvate + ATP (EC 2.7.1.40; PEPDEPHOS-RXN)
   enzyme: pyruvate kinase, gene not recorded (protein pyruvate kinase α subunit + pyruvate kinase β subunit); cofactors: K+, Mg2+; activated by D-gluconate 6-phosphate (allosteric); inhibited by oxalate, 2-oxoglutarate, citrate
   enzyme: pyruvate kinase, gene not recorded (protein pyruvate kinase subunit); activated by Co2+ (allosteric), Mn2+ (allosteric), Mg2+ (allosteric), phosphoenolpyruvate (allosteric)
   enzyme: pyruvate kinase, gene not recorded (protein pyruvate kinase subunit); cofactors: K+, Mg2+; inhibited by β-D-fructose 1,6-bisphosphate, L-glutamate (allosteric), ATP (allosteric)
   enzyme: pyruvate kinase [Escherichia coli], encoded by pykF (b1676); cofactors: K+, Mg2+; activated by Ca2+, β-D-fructose 1,6-bisphosphate (allosteric), PTSH-MONOMER (allosteric); inhibited by ATP, Ca2+, GTP, succinyl-CoA; located in cytosol
   enzyme: pyruvate kinase [Synechococcus elongatus], encoded by pyk (Q31S39)
   enzyme: pyruvate kinase, gene not recorded (protein pyruvate kinase subunit); activated by Mg2+ (allosteric), Mn2+ (allosteric), β-D-fructose 1,6-bisphosphate (allosteric), ammonium (allosteric), K+ (allosteric); inhibited by phosphate (allosteric)
   enzyme: pyruvate kinase [Lactococcus lactis], encoded by pyk (LL1332); cofactors: Mg2+; activated by β-D-fructose 1,6-bisphosphate (allosteric)
   enzyme: pyruvate kinase [Homo sapiens], encoded by PKLR (P30613)
   enzyme: pyruvate kinase, gene not recorded; cofactors: K+, Mg2+; activated by L-aspartate (allosteric); inhibited by L-glutamate (allosteric), rutin, oxalate, quercetin
   enzyme: pyruvate kinase [Escherichia coli], encoded by pykA (b1854); cofactors: K+, Mg2+; activated by D-ribose 5-phosphate, AMP (allosteric), D-glucose 6-phosphate; inhibited by phosphate (noncompetitive); located in cytosol
   enzyme: pyruvate kinase [Thermotoga maritima], encoded by pyk (TM_0208)
   enzyme: pyruvate kinase, gene not recorded (protein pyruvate kinase subunit); cofactors: K+, Mg2+; activated by L-aspartate, CMP (allosteric), GMP, AMP, phosphate, L-tryptophan, GDP, 3-phospho-D-glycerate, UDP (allosteric); inhibited by oxalate (competitive), ATP (competitive), fumarate, ATP (noncompetitive), oxalate (noncompetitive), Ni2+, Ca2+, citrate
   enzyme: pyruvate kinase [Homo sapiens], encoded by PKM2 (P14618); located in cytosol
   enzyme: pyruvate kinase, gene not recorded
   enzyme: pyruvate kinase, gene not recorded; cofactors: Mn2+, Mg2+; activated by glucose-1,6-bisphosphate, β-D-fructose 1,6-bisphosphate, cyclic-AMP; inhibited by ADP, ATP, L-alanine (allosteric), Ca2+
   enzyme: pyruvate kinase [Thermoproteus tenax], encoded by pyk
   enzyme: pyruvate kinase [Pyrococcus furiosus], encoded by PF1188
   enzyme: pyruvate kinase [Streptococcus sanguinis], encoded by pykF
11. reaction without a stored equation (RXN-23529)

Genes (46): KHK, ALDOC, FBA2, ALDOA, FBA1, ALDOB, tpiA, pgk, TPI1, CTIMC, gap, GapCp1, gapA, GapA-1, gapC, GAPC, GPD, GAPDHS, GAPDH, PGK2, PGK, PGK1, GPM1, BPGM, PGAM1, gpmA, apgM, PGAM2, gpmM, pgmI, apgM1, PGAM-i, apgM2, pgam1, pgm, ENO2, eno, ENO1, ENO3, LOC2, pykF, pyk, PKLR, pykA, PKM2, PF1188
